A KEGG ortholog group

Pathways
  Axon guidance (map04360)
  Cell adhesion molecules (map04514)
  IgSF CAM signaling (map04517)

Diseases
  Hereditary spastic paraplegia (H00266)
  L1 syndrome (H01034)
  MASA syndrome (H02178)
  Hydrocephalus due to congenital stenosis of aqueduct of Sylvius (H02458)

Functional classification
  KEGG Orthology (KO) > Brite Hierarchies > Protein families: signaling and cellular processes > Cell adhesion molecules
  KEGG Orthology (KO) > Brite Hierarchies > Protein families: signaling and cellular processes > CD molecules
  KEGG Orthology (KO) > Brite Hierarchies > Protein families: signaling and cellular processes > Lectins
  Cell adhesion molecules > Immunoglobulin superfamily > L1 family
  CD molecules > Proteins
  Lectins > I-type lectins (Siglecs)

This ortholog is L1 cell adhesion molecule.
KEGG ortholog K06550
Symbol: L1CAM, CD171

Genes in model organisms
  Homo sapiens (human): L1CAM
  Mus musculus (house mouse): L1cam
  Rattus norvegicus (rat): L1cam
  Danio rerio (zebrafish): l1cama

References
  Kobayashi M et al. Molecular cloning of cell adhesion molecule L1 from human nervous tissue: a comparison of the primary sequences of L1 molecules of different origin. Biochim Biophys Acta 1090:238-40 (1991) PMID:1932117
  Kiefel H et al. L1CAM: a major driver for tumor cell invasion and motility. Cell Adh Migr 6:374-84 (2012) doi:10.4161/cam.20832
